Curated chemical-gene interactions, Comparative Toxicogenomics Database
Organism: Rattus norvegicus

The compound results in decreased expression of mRNA:
- Ccl2, Ccl5, Icam1, Spp1, Tnf (PMID 14993492)
- Ccn2, Col1a1, Tgfb1 (PMID 11788567)
- Vcam1, Vegfa (PMID 14720322)
- Il6 (PMID 12419648)
- Tgfa (PMID 11843059)

The compound results in increased expression of mRNA:
- Il4 (PMID 7589090)
- Tgfb2 (PMID 11843059)
- Timp1 (PMID 11788567)

The compound results in decreased expression of protein:
- Acta2 (PMID 14996430)
- Col3a1 (PMID 11788567)

The compound results in decreased activity of protein:
- Ache (PMID 11981227)

Interactions in context:
- the compound inhibits the reaction [Streptozocin results in increased expression of BAX protein] (PMID 37431890)
- the compound inhibits the reaction [Streptozocin results in increased expression of BCL2 protein] (PMID 37431890)
- [Rolipram co-treated with the compound] inhibits the reaction [Streptozocin results in increased expression of BCL2 protein] (PMID 37431890)
- [the compound results in increased abundance of Cyclic AMP] which results in increased activity of BRAF protein (PMID 21693435)
- the compound inhibits the reaction [Glycerol results in increased cleavage of CASP1 protein] (PMID 36690085)
- the compound inhibits the reaction [Streptozocin results in increased cleavage of CASP3 protein] (PMID 37431890)
- [Rolipram co-treated with the compound] inhibits the reaction [Streptozocin results in increased cleavage of CASP3 protein] (PMID 37431890)
- the compound inhibits the reaction [Cyclophosphamide results in decreased activity of CAT protein] (PMID 23695977)
- the compound inhibits the reaction [Malathion results in increased activity of CAT protein] (PMID 20194575)
- the compound inhibits the reaction [Streptozocin results in increased expression of CCL2 protein] (PMID 19921414)
- [the compound results in increased abundance of Cyclic AMP] which results in increased expression of CDKN1B protein (PMID 21693435)
- the compound inhibits the reaction [Glycerol results in increased secretion of CKM protein] (PMID 36690085)
- the compound inhibits the reaction [Acetaldehyde results in increased expression of COL1A1 mRNA] (PMID 12419648, 17952619)
- the compound inhibits the reaction [[Ranitidine co-treated with Lipopolysaccharides] results in increased expression of CXCL2 protein] (PMID 17698507)
- the compound inhibits the reaction [Glycerol results in increased cleavage of GSDMD protein] (PMID 36690085)
- the compound inhibits the reaction [Cisplatin results in increased expression of and results in increased secretion of HAVCR1 protein] (PMID 32777238)
- the compound inhibits the reaction [Cyclophosphamide results in increased expression of IL1B protein] (PMID 23695977)
- the compound inhibits the reaction [Glycerol results in increased cleavage of IL1B protein] (PMID 36690085)
- the compound inhibits the reaction [Indomethacin results in increased expression of IL1B protein] (PMID 16133968)
- the compound inhibits the reaction [Ranitidine promotes the reaction [Lipopolysaccharides results in increased expression of IL1B protein]] (PMID 17698507)
- the compound inhibits the reaction [Streptozocin results in increased expression of IL1B mRNA] (PMID 17167242)
- Acetaldehyde promotes the reaction [the compound results in decreased expression of IL6 mRNA] (PMID 12419648)
- the compound inhibits the reaction [Acetaldehyde results in increased expression of IL6 mRNA] (PMID 17952619)
- the compound inhibits the reaction [Cyclophosphamide results in increased expression of IL6 protein] (PMID 23695977)
- the compound inhibits the reaction [Ranitidine promotes the reaction [Lipopolysaccharides results in increased expression of IL6 protein]] (PMID 17698507)
- the compound inhibits the reaction [Streptozocin results in increased expression of IL6 mRNA] (PMID 17167242)
- the compound inhibits the reaction [Cisplatin results in decreased expression of MAP1LC3B protein modified form] (PMID 32777238)
- the compound inhibits the reaction [Cisplatin results in increased expression of MAP3K7 protein] (PMID 32777238)
- the compound inhibits the reaction [Cisplatin results in decreased expression of MIR26B mRNA] (PMID 32777238)
- the compound inhibits the reaction [Cisplatin results in increased expression of MIR34A mRNA] (PMID 32777238)
- the compound inhibits the reaction [Cisplatin results in decreased expression of MIRLET7B mRNA] (PMID 32777238)
- the compound inhibits the reaction [Indomethacin results in increased activity of MPO protein] (PMID 16133968)
- the compound inhibits the reaction [Cisplatin results in increased expression of MTOR protein] (PMID 32777238)
- the compound inhibits the reaction [Glycerol results in increased expression of MYC protein] (PMID 36690085)
- the compound inhibits the reaction [Acetaldehyde results in increased activity of [NFKB1 protein binds to RELA protein]] (PMID 17952619)
- the compound inhibits the reaction [Acetaldehyde results in decreased expression of NFKBIA protein] (PMID 17952619)
- the compound inhibits the reaction [Acetaldehyde results in increased degradation of NFKBIA protein] (PMID 17952619)
- the compound inhibits the reaction [Glycerol results in increased expression of NLRP3 protein] (PMID 36690085)
- the compound inhibits the reaction [Indomethacin results in increased expression of NOS2 protein] (PMID 16133968)
- the compound inhibits the reaction [Monocrotaline results in increased expression of PSMA1 mRNA] (PMID 18801959)
- the compound inhibits the reaction [Monocrotaline results in increased expression of PSMA3 mRNA] (PMID 18801959)
- the compound inhibits the reaction [Monocrotaline results in increased expression of PSMC6 mRNA] (PMID 18801959)
- the compound inhibits the reaction [Ifosfamide results in increased expression of PTGS2 protein] (PMID 17638016)
- [the compound results in increased abundance of Cyclic AMP] results in increased abundance of [RAP1B protein binds to Guanosine Triphosphate] (PMID 21693435)
- the compound inhibits the reaction [Cisplatin results in increased expression of RELA protein] (PMID 32777238)
- the compound inhibits the reaction [Ranitidine promotes the reaction [Lipopolysaccharides results in increased expression of SERPINE1 protein]] (PMID 17698507)
- the compound inhibits the reaction [Cisplatin results in increased expression of TGFB1 protein] (PMID 32777238)
- the compound inhibits the reaction [Cisplatin results in increased expression of TGFBR1 mRNA] (PMID 32777238)
- the compound inhibits the reaction [Cisplatin results in increased expression of TGFBR1 protein] (PMID 32777238)
- the compound inhibits the reaction [Glycerol results in increased expression of TLR4 protein] (PMID 36690085)
- the compound inhibits the reaction [Ceruletide results in increased expression of TNF protein] (PMID 10773043)
- the compound inhibits the reaction [Cyclophosphamide results in increased expression of TNF protein] (PMID 23695977)
- the compound inhibits the reaction [Glycerol results in increased expression of TNF protein] (PMID 36690085)
- the compound inhibits the reaction [Indomethacin results in increased expression of TNF protein] (PMID 16133968)
- the compound inhibits the reaction [Lipopolysaccharides results in increased expression of TNF protein] (PMID 17698507)
- the compound inhibits the reaction [Mercuric Chloride results in increased expression of TNF mRNA] (PMID 7589090)
- the compound inhibits the reaction [Streptozocin results in increased expression of TNF mRNA] (PMID 17167242)

Effects on cell and tissue processes:
- the compound inhibits the reaction [Glycerol results in decreased antioxidant activity], in Kidney (PMID 36690085)
- the compound results in increased apoptotic process, in Penis, Fibroblasts (PMID 14996430)
- the compound inhibits the reaction [Streptozocin results in decreased behavioral response to pain], in Hand (PMID 37431890)
- [Rolipram co-treated with the compound] inhibits the reaction [Streptozocin results in decreased behavioral response to pain], in Hand (PMID 37431890)
- the compound inhibits the reaction [[Streptozocin affects cAMP metabolic process] which results in decreased abundance of Cyclic AMP], in Ganglia, Spinal, Neurons (PMID 37431890)
- [Rolipram co-treated with the compound] inhibits the reaction [[Streptozocin affects cAMP metabolic process] which results in decreased abundance of Cyclic AMP], in Ganglia, Spinal, Neurons (PMID 37431890)
- the compound affects cell population proliferation, in Hepatic Stellate Cells (PMID 11788567)
- the compound inhibits the reaction [Cisplatin results in decreased creatinine metabolic process], in Serum (PMID 32777238)
- the compound inhibits the reaction [[Cisplatin results in decreased creatinine metabolic process] which results in increased abundance of Creatinine], in Serum (PMID 32777238)
- the compound inhibits the reaction [Glycerol results in increased lipid catabolic process], in Kidney (PMID 36690085)
- the compound results in increased negative regulation of cell population proliferation, in Intestines, Epithelial Cells, Cell Line (PMID 11843059)
- the compound results in increased positive regulation of cell death, in Skull, Osteoblasts, Cells, Cultured (PMID 26851681)
- the compound inhibits the reaction [TNF protein results in increased positive regulation of cell population proliferation], in Intestines, Epithelial Cells, Cell Line (PMID 11843059)
- the compound results in decreased regulation of membrane potential, in Muscle, Skeletal (PMID 8308680)
- the compound inhibits the reaction [Streptozocin affects regulation of mitochondrial membrane potential], in Ganglia, Spinal, Neurons, Mitochondria (PMID 37431890)
- [Rolipram co-treated with the compound] inhibits the reaction [Streptozocin affects regulation of mitochondrial membrane potential], in Ganglia, Spinal, Neurons, Mitochondria (PMID 37431890)
- the compound inhibits the reaction [Streptozocin results in increased release of cytochrome c from mitochondria], in Ganglia, Spinal, Neurons, Mitochondria (PMID 37431890)
- [Rolipram co-treated with the compound] inhibits the reaction [Streptozocin results in increased release of cytochrome c from mitochondria], in Ganglia, Spinal, Neurons, Mitochondria (PMID 37431890)
- the compound results in decreased T-helper 1 type immune response, in Immune System (PMID 7589090)
- the compound inhibits the reaction [Cisplatin results in decreased urate metabolic process], in Serum (PMID 32777238)
- the compound inhibits the reaction [[Cisplatin results in decreased urate metabolic process] which results in increased abundance of Urea], in Serum (PMID 32777238)
- the compound results in decreased vasoconstriction, in Intestines, Microvessels (PMID 1411948)
- the compound results in increased vasodilation, in Intestines, Microvessels (PMID 1411948)

Compound: Pentoxifylline (MeSH D010431)
